Organism: Homo sapiens
Source: UniProt tissue, tissue

Members (4):
- ABCA4, GRK1, PPEF2, RP1L1

Category: Retinal